An enzyme

## Reaction
(+)-copalyl diphosphate = neoabietadiene + diphosphate

## Reactions in KEGG
Copalyl diphosphate <=> Neoabietadiene + Diphosphate (R06303)

## Substrates
(+)-copalyl diphosphate

## Products
neoabietadiene; diphosphate

## Pathways
Diterpenoid biosynthesis (map00904)
Biosynthesis of secondary metabolites (map01110)

Name of this enzyme: neoabietadiene synthase
EC 4.2.3.132
Class: Lyases > Carbon-oxygen lyases > Acting on phosphates
Systematic name: (+)-copaly-diphosphate diphosphate-lyase (cyclizing, neoabietadiene-forming)
Also called: TPS-LAS

## Comment
Isolated from Abies grandis (grand fir) [1]. This class I enzyme forms about equal proportions of abietadiene, levopimaradiene and neoabietadiene. See also EC 4.2.3.18, abieta-7,13-diene synthase and EC 4.2.3.32, levopimaradiene synthase. An X-ray study of this multifunctional enzyme showed that the class I activity is in the alpha domain, while (+)-copalyl diphosphate synthase activity (EC 5.5.1.12, a class II activity) is in the beta and gamma domains [2]. In Pinus taeda (loblolly pine) the major product is levopimaradiene, with less abietadiene and neoabietadiene [3].

## Orthologs
abietadiene/neoabietadiene/copalyl diphosphate synthase (AG22, K12927)
levopimaradiene/neoabietadiene/copalyl diphosphate synthase (LPS, K19571)

## History
EC 4.2.3.132 created 2012

## References
Peters RJ et al. Abietadiene synthase from grand fir (Abies grandis): characterization and mechanism of action of the "pseudomature" recombinant enzyme. Biochemistry 39:15592-602 (2000) PMID:11112547
Zhou K et al. Insights into diterpene cyclization from structure of bifunctional abietadiene synthase from Abies grandis. J Biol Chem 287:6840-50 (2012) PMID:22219188
Ro DK and Bohlmann J. Diterpene resin acid biosynthesis in loblolly pine (Pinus taeda): functional characterization of abietadiene/levopimaradiene synthase (PtTPS-LAS) cDNA and subcellular targeting of PtTPS-LAS and abietadienol/abietadienal oxidase (PtAO, CYP720B1). Phytochemistry 67:1572-8 (2006) PMID:16497345
